# D-ribose-binding periplasmic protein (rbsB, b3751, UniProt P02925)

Organism: Escherichia coli K-12 MG1655
Location: Periplasm
General function: Carbohydrate transport and metabolism
Specific function: Involved in the high-affinity D-ribose membrane transport system and also serves as the primary chemoreceptor for chemotaxis

## Metabolites
Adenosine triphosphate; ADP; beta-D-Ribopyranose; Hydrogen ion; Phosphate; Ribose; Water

## References
PMID 3011793, PMID 7982928, PMID 9641984, PMID 9278503, PMID 7686882, PMID 8899705, PMID 6313683, PMID 16738553, PMID 3011794, PMID 9298646, PMID 1583688